# S-methyl-3-phospho-1-thio-D-glycerate phosphohydrolase
KEGG reaction R04317

Equation
S-Methyl-3-phospho-1-thio-D-glycerate + H2O <=> S-Methyl-1-thio-D-glycerate + Orthophosphate

Compounds
H2O (C00001, H2O)
Orthophosphate (C00009, H3PO4)
S-Methyl-1-thio-D-glycerate (C03804, C4H8O3S)
S-Methyl-3-phospho-1-thio-D-glycerate (C04399, C4H9O6PS)

Substrate-product pairs
S-Methyl-1-thio-D-glycerate / S-Methyl-3-phospho-1-thio-D-glycerate (RC00017)

Enzymes
methylphosphothioglycerate phosphatase (EC 3.1.3.14)

Cross-references
RHEA: 16084
